MNXR101044: Leukotriene A4 exchange

Reaction: leukotriene A4 [side 1] = leukotriene A4 [side 2]
Mass and charge balanced. Transport between compartments.
Compounds:
- leukotriene A4 (MNXM1371766; chebi:57463), C20H29O3, charge -1, SMILES CCCCC/C=C\C/C=C\C=C\C=C\[C@@H]1O[C@H]1CCCC(=O)[O-]

The same reaction in each source database:
- BiGG EX_leuktrA4_e (Leukotriene A4 exchange): Leukotriene A4 cytosol [model boundary] = Leukotriene A4 cytosol [extracellular]
- BiGG LEUKTRA4t (Leukotriene A4 transmembrane (homo sapiens) transport): Leukotriene A4 cytosol [cytosol] = Leukotriene A4 cytosol [extracellular]
- BiGG LEUKTRA4tr (Leukotriene intracellular transport): Leukotriene A4 cytosol [endoplasmic reticulum] = Leukotriene A4 cytosol [cytosol]
- VMH HMR_1094: leukotriene A4(1-) [cytosol] => leukotriene A4(1-) [nucleus]
- VMH LEUKTRA4t: leukotriene A4(1-) [extracellular] => leukotriene A4(1-) [cytosol]
- VMH LEUKTRA4tr: leukotriene A4(1-) [cytosol] => leukotriene A4(1-) [endoplasmic reticulum]
